thiosulfate disproportionation I (thiol-dependent)

Source: MetaCyc pathway diagram

Processes:
1. thiosulfate + 2 a thiol => a disulfide + hydrogen sulfide + H+ + sulfite
   catalysed by: thiosulfate—thiol sulfurtransferase [mitochondrial matrix]

Identifier: PWY-5277
